Automatic matches of the figure's words to Homo sapiens gene names (unchecked): MIR155, MIR221, MIR222, CTNNB1, MIR128-1, TGFBR1

Caption: MicroRNAs involved in aromatase regulation in breast cancer. (A) Role of MIR155 upregulating aromatase levels via mRNA degradation of SLC16A3 gene encoding monocarboxylate transporter 4 protein (MCT4) and glucose transporter 1 (GLUT-1) gene increasing letrozole resistance in ER-positive breast cancer. (B) Role of MIR221/222 in upregulating aromatase level by activating β-catenin pathway contributing to increased fluvestrate resistance in breast cancer cells. (C) Role of MIR128-1 in upregulating aromatase level by activating transforming growth factor receptor-1 (TGFβ-R1) pathway, which initiates cell growth, apoptosis, differentiation and fibrosis.
Paper: MicroRNAs and Long Noncoding RNAs as Novel Therapeutic Targets in Estrogen Receptor-Positive Breast and Ovarian Cancers. Tushar Singh Barwal, et al. Int J Mol Sci. 2021 Apr;22(8):4072. PMC8071157, F4
Pathway figure: MicroRNAs involved in aromatase regulation in breast cancer
